GTPBP4 (Homo sapiens): relations recorded in Comparative Toxicogenomics Database
This database curates links between chemicals and genes. Its gene-to-gene pairs are inferred by rule, often only because both genes are linked to the same chemical, so the cited papers may not show a direct effect.

GTPBP4 has its expression controlled by FGF2 [PMID 37664457].
GTPBP4 is affected by 17beta-estradiol [PMID 31614463]; 2,3,7,8-tetrachlorodibenzodioxine [PMID 21632981]; Delta(9)-tetrahydrocannabinol [PMID 29691375]; Glyphosate [PMID 35377194]; N(alpha)-methyl-L-tryptophan [PMID 31054353]; Resveratrol [PMID 23557933]; aflatoxin B1 [PMID 27153756]; all-trans-retinoic acid [PMID 33167477]; aristolochic acid A [PMID 33212167]; benzatropine [PMID 34122009]; benzo[a]pyrene [PMID 27901495]; benzo[a]pyrene diol epoxide I [PMID 19150397]; bisphenol A [PMID 29275510, 37567409]; caffeine [PMID 35688186]; cisplatin [PMID 27392435]; copper(II) sulfate [PMID 19549813]; cyclosporin A [PMID 20106945]; dicrotophos [PMID 28302478]; diethylstilbestrol [PMID 36621641]; disodium selenite [PMID 18175754]; hydrogen peroxide [PMID 20044591]; isobutanol [PMID 29432896]; ivermectin [PMID 32959892]; menadione [PMID 20044591]; ozone [PMID 23033980].
GTPBP4 is affected by perfluorooctanoic acid [PMID 26879310]; ribonucleotide; tetrahydropalmatine [PMID 20109541]; urethane [PMID 28818685]; valproic acid [PMID 21427059, 23179753, 25979313]; vorinostat [PMID 22083351].